One subsystem of OptFlux repository model iAbaylyiV4, a genome-scale metabolic model of Acinetobacter baylyi ADP1: 2 reactions and 3 genes.
The model file names no subsystems; reactions are grouped by the subsystem or pathway that their identifiers have in BiGG, VMH, KEGG or MetaCyc, so a group may be only a fragment of its pathway.

- cytidine + h2o → nh4+ + uridine in the cytosol. cytidine deaminase, encoded by ACIAD_RS14920 [ACIAD3297] or ACIAD_RS00950 [ACIAD0204].
- h2o + uridine → ribose + uracil in the cytosol. uridine nucleosidase, encoded by ACIAD_RS10910 [ACIAD2386].

Subsystem: pyrimidine ribonucleosides salvage II